Pathway figure: Downstream Cytokinin Signaling Events in Symbiotic Nodulation.Schematic representation of a M
Paper: Two Direct Targets of Cytokinin Signaling Regulate Symbiotic Nodulation in Medicago truncatula. Federico Ariel, et al. Plant Cell. 2012 Sep;24(9):3838-3852. PMC3480306, F6
Candidate Homo sapiens genes, from OCR of the figure and alias matching: ITK, ATN1, CAMK4, CAMK2G, CAMK1, CAMK1D, CAMK1G, CAMK2A, CAMK2B, CAMK2D, RTN2, BCAR3

Caption: Downstream Cytokinin Signaling Events in Symbiotic Nodulation.Schematic representation of a M. truncatula symbiotic nodule primordium, including selected known components of the Rhizobium Nod factor signaling pathway (Nod Factor Perception/Lys-M Kinase receptor [NFP/LYK], Does Not Make Infections/Calcium Calmodulin Protein Kinase [DMI3/CCaMK], Nod factor Signaling Pathway2 [NSP2]) and of the cytokinin signaling pathway (Cytokinin Response1 [CRE1], Response Regulators []). New genes identified in this study as acting downstream of the CRE1/ cytokinin pathway are also indicated: the miR171 h isoform targeting NSP2 and the new direct cytokinin targets bHLH476 and CKX1. Proven interactions are indicated by full lines, and putative interactions by dotted lines.Orange indicates epidermis, green indicates cortex, yellow indicates endodermis, red indicates pericycle, brown indicates stele, and blue indicates nodule primordium.
